regulator of G-protein signaling 9
KEGG ortholog K13765
Symbol: RGS9

Pathways:
  Phototransduction (map04744)
  Cocaine addiction (map05030)

Diseases:
  Bradyopsia (H00973)

Functional classification:
  KEGG Orthology (KO) > Brite Hierarchies > Protein families: signaling and cellular processes > Cilium and associated proteins
  Cilium and associated proteins > Primary cilia and associated proteins > Other primary cilia associated proteins

Genes in model organisms:
  Homo sapiens (human): RGS9
  Mus musculus (house mouse): Rgs9
  Rattus norvegicus (rat): Rgs9
  Danio rerio (zebrafish): rgs9a, rgs9b

References:
  He W et al. RGS9, a GTPase accelerator for phototransduction. Neuron 20:95-102 (1998) PMID:9459445
  Chen CK et al. Slowed recovery of rod photoresponse in mice lacking the GTPase accelerating protein RGS9-1. Nature 403:557-60 (2000) doi:10.1038/35000601
